OptFlux repository model iTZ479: Valine, Leucine, and Isoleucine Metabolism
Organism: Thermotoga maritima MSB8
15 reactions and 13 genes.

- 2-Oxobutanoate + H+ + Pyruvate => (S)-2-Aceto-2-hydroxybutanoate + CO2 in the cytoplasm. 2-aceto-2-hydroxybutanoate synthase (EC 2.2.1.6), encoded by TM_0548 and TM_0549.
- (S)-2-Aceto-2-hydroxybutanoate + H+ + NADPH <=> (R)-2,3-Dihydroxy-3-methylpentanoate + NADP+ in the cytoplasm. ketol-acid reductoisomerase (2-Acetolactate) (EC 1.1.1.86), encoded by TM_0550.
- (R)-2,3-Dihydroxy-3-methylpentanoate => (S)-3-Methyl-2-oxopentanoate + H2O in the cytoplasm. Dihydroxy-acid dehydratase (2,3-dihydroxy-3-methylpentanoate) (EC 4.2.1.9), encoded by TM_0551.
- 2-Oxoglutarate + L-Isoleucine <=> (S)-3-Methyl-2-oxopentanoate + L-Glutamate in the cytoplasm. isoleucine transaminase (EC 2.6.1.42), encoded by TM_0831.
- 2-Oxoglutarate + L-Leucine <=> 4-Methyl-2-oxopentanoate + L-Glutamate in the cytoplasm. leucine transaminase (EC 2.6.1.42, 2.6.1.6, 2.6.1.67), encoded by TM_0831.
- 2-Oxoglutarate + L-Valine <=> 3-Methyl-2-oxobutanoate + L-Glutamate in the cytoplasm. valine transaminase (EC 2.6.1.42, 2.6.1.6), encoded by TM_0831.
- 3-Methyl-2-oxobutanoate + Acetyl-CoA + H2O => 3-Carboxy-3-hydroxy-4-methylpentanoate + CoA + H+ in the cytoplasm. 2-isopropylmalate synthase (EC 2.3.3.13), encoded by TM_0552 or TM_0553.
- 2-Isopropylmaleate + H2O <=> 3-Carboxy-3-hydroxy-4-methylpentanoate in the cytoplasm. 2-isopropylmalate hydratase (EC 4.2.1.33), encoded by TM_0554 and TM_0555.
- H+ + 2 Pyruvate => (S)-2-Acetolactate + CO2 in the cytoplasm. acetolactate synthase (EC 2.2.1.6), encoded by TM_0548 and TM_0549.
- (R)-2,3-Dihydroxy-3-methylbutanoate + NADP+ <=> (S)-2-Acetolactate + H+ + NADPH in the cytoplasm. ketol-acid reductoisomerase (2,3-dihydroxy-3-methylbutanoate) (EC 1.1.1.383, 1.1.1.86), encoded by TM_0550.
- (R)-2,3-Dihydroxy-3-methylbutanoate => 3-Methyl-2-oxobutanoate + H2O in the cytoplasm. dihydroxy-acid dehydratase (2,3-dihydroxy-3-methylbutanoate) (EC 4.2.1.9), encoded by TM_0551.
- 3-Carboxy-2-hydroxy-4-methylpentanoate + NAD+ <=> 3-Carboxy-4-methyl-2-oxopentanoate + H+ + NADH in the cytoplasm. 3-isopropylmalate dehydrogenase reversible, encoded by TM_0556.
- 3-Carboxy-4-methyl-2-oxopentanoate + H+ => 4-Methyl-2-oxopentanoate + CO2 in the cytoplasm. 2-Oxo-4-methyl-3-carboxypentanoate decarboxylation (EC 1.1.1.85), encoded by S_0001.
- 3-Carboxy-2-hydroxy-4-methylpentanoate <=> 2-Isopropylmaleate + H2O in the cytoplasm. 3-isopropylmalate dehydratase (EC 4.2.1.33), encoded by TM_0554 and TM_0555.
- ATP + Bicarbonate + Propanoyl-CoA => ADP + H+ + (S)-Methylmalonyl-CoA + Phosphate in the cytoplasm. Propionyl-CoA carboxylase (EC 6.4.1.3), encoded by TM_0716 and TM_0717.